ALG14 (Homo sapiens): relations recorded in KEGG
These relations were computed from reaction records, so a cited paper may support only one of the underlying steps.

ALG14 catalyses a step that follows the step catalysed by B3GLCT; B4GALT5; ENTPD3; EXTL3; GBGT1; GCNT3; GCNT4; GXYLT1; GYS2; LFNG; MGAT5B; OGT; PLOD3; PNPT1; POGLUT1; POMGNT1.
ALG14 catalyses a step that precedes the step catalysed by AK3; B3GLCT; ENTPD3; ENTPD5; EXTL3; GBGT1; GCNT3; GCNT4; GXYLT1; LFNG; MGAT5B; OGT; PLOD3; PNPT1; POGLUT1; POMGNT1.